DTL: innate immunity interactions
Curated in InnateDB. Organism: Homo sapiens.

CUL4A physically associates with DTL (physical association). anti tag coimmunoprecipitation, epithelial cell, embryonic kidney cell line, PMID 21145461